methanogenesis from methylamine

Organisms with evidence: Methanosarcina barkeri
Source: MetaCyc
The source copy stores no step order; order and directions below are inferred from shared metabolites.

Identifier: PWY-5247
Pathway class: Methanogenesis
Part of: superpathway of methanogenesis
Expected taxonomic range: Euryarchaeota

Reactions in order:
1. a [methyl-Co(III) methylamine-specific corrinoid protein] + coenzyme M => methyl-CoM + a [Co(I) methylamine-specific corrinoid protein] + H+ (EC 2.1.1.247; RXN-8099)
   enzyme: methylated MtmC protein:CoM methyltransferase [Methanosarcina barkeri], encoded by mtbA (O30640)
   follows step 2
2. methylamine + a [Co(I) methylamine-specific corrinoid protein] + H+ => a [methyl-Co(III) methylamine-specific corrinoid protein] + ammonium (EC 2.1.1.248; RXN-8098)
   enzyme: monomethylamine methyltransferase [Methanosarcina barkeri], encoded by mtmB (O30642)

Genes (2): mtbA, mtmB
